Graphic abstract of IAV-induced acute lung injury
Beneficial effect of Indigo Naturalis on acute lung injury induced by influenza A virus. Peng Tu, et al. Chin Med. 2020;15:128. PMC7750395, F9

Graphic abstract of IAV-induced acute lung injury. Influenza A virus infected host alveolar epithelial cells and caused necrosis and injury in lung. The innate immune response began with the virus recognition and was amplified through activation of HMGB-1 and TLR4 signaling pathway. Extensive production of cytokines, chemokines produced by inflammation cells and amounts of peroxide products released from neutrophils exacerbated the injury of lung and multi organ failure in liver, thymus and spleen (red arrow). INAE treatment alleviated the acute lung injury and multi organ damage (green arrow) through the effects of anti-virus, anti-inflammatory and anti-oxidation

Automatic matches of the figure's words to Homo sapiens gene names (unchecked): HMGB1, TLR4, MPO
